Pathway: molybdopterin biosynthesis
Organism: Xanthomonas euvesicatoria pv. vesicatoria (strain 85-10) (Xanthomonas campestris pv. vesicatoria)

Class: Cofactor biosynthesis

Member: Cyclic pyranopterin monophosphate synthase, gene moaC (XCV1107), UniProt Q3BWM5, EC 4.6.1.17
  (8S)-3',8-cyclo-7,8-dihydroguanosine 5'-triphosphate = cyclic pyranopterin phosphate + diphosphate [RHEA:49580]
  Evidence for the pathway: by sequence model
